islr2 (ZFIN:ZDB-GENE-050320-95)
Organism: Danio rerio
Type: Gene Ontology causal activity model

Annotated activities:
- islr2 acts causally upstream of or within retinal ganglion cell axon guidance [PMID 26492970]
- islr2 has protein binding [PMID 19765300]